Organism: Homo sapiens
EC: 3.1.3.75, 3.1.4.3, 3.1.4.62
Location: Cytoplasmic
General function: Involved in phosphatase activity
Specific function: Phosphatase that has a high activity toward phosphoethanolamine (PEA) and phosphocholine (PCho). Involved in the generation of inorganic phosphate for bone mineralization.
Domains: Put_Phosphatase (PF06888)

Associated metabolites
O-Phosphoethanolamine; Phosphorylcholine; Ethanolamine; Choline; Magnesium; Phosphate; Water

Pathways
Glycerophospholipid metabolism (map00564); Phospholipid Biosynthesis (SMP00025)

Gene Ontology
Biological process: regulation of bone mineralization; phosphatidylethanolamine biosynthetic process; phosphatidylcholine biosynthetic process
Cellular component: cytosol
Function: catalytic activity; hydrolase activity, acting on ester bonds; hydrolase activity; phosphoric ester hydrolase activity; phosphatase activity
Molecular function: phosphoethanolamine phosphatase activity; phosphocholine phosphatase activity; pyrophosphatase activity; metal ion binding
Process: metabolic process

References
PMID 15489334, PMID 12464021, PMID 15175005, PMID 15050893, PMID 14983068, PMID 16054448

Protein: Phosphoethanolamine/phosphocholine phosphatase (gene PHOSPHO1, UniProt Q8TCT1, HMDBP03097, locus 17q21.32)